MNXR199798: reaction in the MetaNetX namespace

Reaction: malonyl-CoA + (2S)-3,7-dihydroxy-2-methylnonanoyl-[SpnC polyketide synthase] + 2 H(+) + NADPH = CO2 + (4S)-3,5,9-trihydroxy-4-methylundecanoyl-[SpnC polyketide synthase] + NADP(+) + CoA
Mass and charge balanced.

The same reaction in each source database:
- MetaCyc RXN-23107: malonyl-CoA + (2S)-3,7-dihydroxy-2-methylnonanoyl-[SpnC polyketide synthase] + NADPH + 2 H+ => (4S)-3,5,9-trihydroxy-4-methylundecanoyl-[SpnC polyketide synthase] + coenzyme A + CO2 + NADP+
